MNXR155627: Diacylglycerol kinase(14:0/18:3(6Z,9Z,12Z))

Reaction: 1,2-Diacyl-sn-glycerol(14:0/18:3(6Z,9Z,12Z)) (MNXM1091506) + ATP (MNXM3) = 1-tetradecanoyl-2-6,9,12-octadecatrienoyl-sn-glycerol-3-phosphate (MNXM1093520) + ADP (MNXM40333)
Not balanced or not checked.
Compounds:
- 1,2-Diacyl-sn-glycerol(14:0/18:3(6Z,9Z,12Z)) (MNXM1091506; biggM:12dgr140183n6)
- ATP (MNXM3; chebi:30616), C10H12N5O13P3, charge -4, SMILES NC1=NC=NC2=C1N=CN2[C@@H]1O[C@H](COP(=O)([O-])OP(=O)([O-])OP(=O)([O-])[O-])[C@@H](O)[C@H]1O
- 1-tetradecanoyl-2-6,9,12-octadecatrienoyl-sn-glycerol-3-phosphate (MNXM1093520; biggM:pa140183n6)
- ADP (MNXM40333; chebi:456216), C10H12N5O10P2, charge -3, SMILES NC1=NC=NC2=C1N=CN2[C@@H]1O[C@H](COP(=O)([O-])OP(=O)([O-])[O-])[C@@H](O)[C@H]1O

The same reaction in each source database:
- BiGG DAGK_MYRS_GLNA_c (Diacylglycerol kinase(14:0/18:3(6Z,9Z,12Z))): ADP C10H12N5O10P2 + H+ + 1-tetradecanoyl-2-6,9,12-octadecatrienoyl-sn-glycerol-3-phosphate = ATP C10H12N5O13P3 + 1,2-Diacyl-sn-glycerol(14:0/18:3(6Z,9Z,12Z))
